SynGO synapse annotation of Wipf3
Organism: Mus musculus
Type: Gene Ontology causal activity model
Rationale: Figure 1: Wipf3 was detected in proximity labeling of synapsin using BioID. Figure 2: Cultured hippocampal neurons were infected on DIV0 with AAVs containing the candidate sgRNA and a 2x-HA-V5-Myc HiUGE donor in the corresponding open reading frame. Confocal imaging showed Wipf3 co-localized with synapsin 1, but the resolution is too low to discern localization to the pre/post-synapse.. Experimental description: M&M: "Twenty-three candidate genes were selected from the Synapsin iBioID proteome that had not previously been shown to localize to presynaptic terminals. These encoded for mostly actin regulators and two proteins of unknown function (see Figure 2-source data 1). Known protein isoforms, domains, binding regions, and localization signals were carefully assessed to minimize disruptions to protein function or localization by the insertion of a tag, and genes were generally tagged as close to the stop codon as reasonable. Mouse exon sequences were retrieved from the Ensembl genome browser (http://useast.ensembl.org) (Zerbino et al., 2018), and PAM sites (NGG) in these regions were identified using the CRISPOR guide RNA selection tool (http://crispor.tefor.net) (Haeussler et al., 2016). Target sequences were chosen for each gene based on specificity, predicted efficiency, and proximity to the stop codon."
Gene products: Wipf3

Annotated activities:
1. activity of Wipf3 [cell fractionation, cell-based assay, confocal microscopy, knockout, mass spectrometry: PMID 34269176]
   occurs in: synapse (part of hippocampal formation) [PMID 34269176]